A biochemical reaction

Equation
2 Manganese(2+) + Hydrogen peroxide + 2 H+ <=> 2 Manganese(3+) + 2 H2O

Compounds
* H2O (C00001, H2O)
* Hydrogen peroxide (C00027, H2O2)
* H+ (C00080, H)
* Manganese(2+) (C19610, Mn)
* Manganese(3+) (C19611, Mn)

This reaction is Mn(II):hydrogen-peroxide oxidoreductase.
KEGG reaction R00011

Enzymes
* manganese peroxidase (EC 1.11.1.13)
* versatile peroxidase (EC 1.11.1.16)

Cross-references
* RHEA: 22779
